pitting

Organism: Plasmodium falciparum 3D7
Source: Malaria Parasite Metabolic Pathways (MPMP)

Proteins in the map:
- PF3D7_0621000
